# Vitamin D derivatives
KEGG drug group DG01607
Also called: Vitamin D receptor agonist

[Class]
* Gastrointestinal agent

[Members]
* Activated vitamin D3
* D01518  Alfacalcidol (JAN/INN)  <JP>
* D00129  Calcitriol (JAN/USP/INN)  <JP/US>
* DG00394  Calcipotriol
* D01125  Calcipotriene (USP); Calcipotriol (JAN)  <JP/US>
* D10198  Calcipotriol hydrate (JAN)  <US>
* DG00395  Tacalcitol
* D08554  Tacalcitol (INN)
* D01472  Tacalcitol hydrate (JP18)  <JP>
* D01098  Maxacalcitol (JAN/USAN/INN)  <JP>
* D01662  Falecalcitriol (JAN/INN)  <JP>
* D07578  Eldecalcitol (JAN/INN)  <JP>
* D00187  Ergocalciferol (JP18/USP)  <US>
* D00299  Dihydrotachysterol (JAN/USP/INN)
* D00188  Cholecalciferol (JP18/USP); Colecalciferol (INN)
* D00122  Calcifediol (USP/INN)  <US>
* D00930  Paricalcitol (JAN/USP/INN)  <US>
* D01009  Doxercalciferol (USAN/INN)  <US>
* D00628  Secalciferol (JAN/USAN/INN)
* D03930  Ecalcidene (USAN/INN)
* D08868  Becocalcidiol (USAN/INN)
* D09928  Lunacalcipol (USAN/INN)
* D09019  Tisocalcitate (INN/USAN)
